# Uridine diphosphate glucose pyrophosphatase (gene NUDT14, UniProt Q05B60, BMDBP00526)

Organism: Bos taurus
Type: enzyme
EC: 3.6.1.-, 3.6.1.13
General function: Replication, recombination and repair
Specific function: Hydrolyzes UDP-glucose to glucose 1-phosphate and UMP and ADP-ribose to ribose 5-phosphate and AMP. The physiological substrate is probably UDP-glucose. Poor activity on other substrates such as ADP-glucose, CDP-glucose, GDP-glucose and GDP-mannose (By similarity).

## Associated metabolites
Magnesium